Isobutanol biosynthesis pathway in yeast S
Improving isobutanol production with the yeast Saccharomyces cerevisiae by successively blocking competing metabolic pathways as well as ethanol and glycerol formation. Johannes Wess, et al. Biotechnol Biofuels. 2019;12:173. PMC6604370, F1

Isobutanol biosynthesis pathway in yeast S. cerevisiae. ALAC: 2-acetolactate; DIV: 2,3-dihydroxyisovalerate; KIV: 2-ketoisovalerate. Glucose is converted to two molecules of pyruvate in glycolysis, generating two molecules of NADH. In the native pathway, after transport into mitochondria, two molecules of pyruvate are condensed to one molecule of 2-acetolactate (ALAC) by the Ilv2Ilv6 complex. Reduction and isomerization of ALAC to 2,3-dihydroxyisovalerate (DIV) by Ilv5 requires redox cofactor NADPH. DIV is dehydrated to 2-ketoisovalerate (KIV) by Ilv3. KIV is either directly released into the cytosol or converted to valine in mitochondria by Bat1. After export into the cytosol, valine is degraded via the Ehrlich pathway to isobutanol, starting with a transamination to KIV by Bat2. KIV is decarboxylated to isobutyraldehyde by Pdc1, 5 and Aro10. Finally, isobutyraldehyde is reduced to isobutanol, generating one molecule of NAD(P)+. By transformation of the episomal 2µ-plasmid IsoV100, we overexpressed Ilv2, Ilv5 and Ilv3 in the cytosol. Simultaneous deletion of mitochondrial Ilv2 resulted in a cytosolic isobutanol pathway mixed with part of a mitochondrial pathway

Possible Homo sapiens genes, matched automatically to the figure's text: AVP, ADH1A, ADH1B, ADH1C, ADH4, ADH5, ADH6, ADH7, ADHFE1, DECR1, PRRC2A, DDX39B, DDX39A, SLC7A9
